Notch 1
KEGG ortholog K02599
Symbol: NOTCH1

[Pathways]
  Endocrine resistance (map01522)
  Dorso-ventral axis formation (map04320)
  Notch signaling pathway (map04330)
  Axon regeneration (map04361)
  Th1 and Th2 cell differentiation (map04658)
  Thyroid hormone signaling pathway (map04919)
  Prion disease (map05020)
  Human papillomavirus infection (map05165)
  Pathways in cancer (map05200)
  MicroRNAs in cancer (map05206)
  Breast cancer (map05224)

[Diseases]
  T-cell acute lymphoblastic leukemia (H00002)
  Breast cancer (H00031)
  Aortic valve disease (H00554)
  Adams-Oliver syndrome (H01413)

[Genes in model organisms]
  Homo sapiens (human): NOTCH1, NOTCH2, NOTCH3, NOTCH4
  Mus musculus (house mouse): Notch1
  Drosophila melanogaster (fruit fly): N
  Caenorhabditis elegans (nematode): lin-12
  Rattus norvegicus (rat): Notch1
  Danio rerio (zebrafish): notch1a, notch1b

[References]
  Ellisen LW et al. TAN-1, the human homolog of the Drosophila notch gene, is broken by chromosomal translocations in T lymphoblastic neoplasms. Cell 66:649-61 (1991) PMID:1831692
